A drug

## Properties
- Formula: C23H30N4O2S. 2H2O. HCl
- Exact mass: 498.2068
- Mol weight: 499.07

## Efficacy
- Antipsychotic, Serotonin receptor antagonist, Dopamine D2 receptor antagonist

## Targets
- HTR2A
- DRD2

## Pathways of the targets
- Calcium signaling pathway (hsa04020)
- Neuroactive ligand-receptor interaction (hsa04080)
- Gap junction (hsa04540)

## Class
- Neuropsychiatric agent
- DG01478  Dopamine antagonist
- DG01474  Dopamine D2-receptor antagonist
- DG03200  Antipsychotic agent
- DG03064  Atypical antipsychotic

This drug is Perospirone hydrochloride hydrate (JAN).
KEGG drug D02372
Also called: Lullan (TN)

## Classification
- Therapeutic category of drugs in Japan > 1  Agents affecting nervous system and sensory organs > 11  Agents affecting central nervous system > 117  Psychotropics > 1179  Others
- Drug groups > Neuropsychiatric agent > DG01478  Dopamine antagonist > DG01474  Dopamine D2-receptor antagonist
- Drug groups > Neuropsychiatric agent > DG03200  Antipsychotic agent > DG03064  Atypical antipsychotic
- Target-based classification of drugs > G Protein-coupled receptors > Rhodopsin family > Dopamine > DRD2
- Target-based classification of drugs > G Protein-coupled receptors > Rhodopsin family > Serotonin > HTR2A
- New drug approvals in Japan [br08318.html] > Drugs with new active ingredients
- New drug approvals in the USA, Europe and Japan [br08328.html] > Approval dates by FDA, EMA and PMDA

## Comment
- Serotonin-dopamine antagonists (SDA)
- Buspirone derivative
- Therapeutic category: 1179
- Product: D02372<JP>

## Cross-references
- PubChem: 7849431
- LigandBox: D02372
